gata2b (ZFIN:ZDB-GENE-040718-440)
GO-CAM causal activity model. Organism: Danio rerio.

Annotated activities:
- gata2b acts causally upstream of or within hematopoietic stem cell differentiation [mutant phenotype: PMID 25758220]
- gata2b acts causally upstream of or within definitive hemopoiesis [mutant phenotype: PMID 25758220]